MNXR177526: 3-oxo-stearoyl-[acyl-carrier protein] reductase

Reaction: O-(S-3R-hydroxyoctadecanoylpantetheine-4'-phosphoryl)-L-serine residue (MNXM12849) + NADP(+) (MNXM5) = 3-Oxostearoyl-[acp] (MNXM725970) + NADPH (MNXM738702)
Not balanced or not checked.
Compounds:
- O-(S-3R-hydroxyoctadecanoylpantetheine-4'-phosphoryl)-L-serine residue (MNXM12849; chebi:78488), C32H59N3O10PS*2, charge -1, SMILES [*]N[C@@H](COP(=O)([O-])OCC(C)(C)[C@@H](O)C(=O)NCCC(=O)NCCSC(=O)C[C@H](O)CCCCCCCCCCCCCCC)C([*])=O
- NADP(+) (MNXM5; chebi:58349), C21H25N7O17P3, charge -3, SMILES NC(=O)C1=CC=C[N+]([C@@H]2O[C@H](COP(=O)([O-])OP(=O)([O-])OC[C@H]3O[C@@H](N4C=NC5=C4N=CN=C5N)[C@H](OP(=O)([O-])[O-])[C@@H]3O)[C@@H](O)[C@H]2O)=C1
- 3-Oxostearoyl-[acp] (MNXM725970; seedM:cpd14938)
- NADPH (MNXM738702; chebi:57783), C21H26N7O17P3, charge -4, SMILES NC(=O)C1=CN([C@@H]2O[C@H](COP(=O)([O-])OP(=O)([O-])OC[C@H]3O[C@@H](N4C=NC5=C4N=CN=C5N)[C@H](OP(=O)([O-])[O-])[C@@H]3O)[C@@H](O)[C@H]2O)C=CC1
EC numbers: 1.1.1.100 (3-oxoacyl-[acyl-carrier-protein] reductase)

The same reaction in each source database:
- ModelSEED rxn25718 (3-oxo-stearoyl-[acyl-carrier protein] reductase; RXN-9633.c): NADP + R-3-hydroxystearoyl-ACPs = NADPH + H+ + 3-Oxostearoyl-[acp]
- ModelSEED rxn37958 (3-oxo-stearoyl-[acyl-carrier protein] reductase; RXN-9633.d): NADP + R-3-hydroxystearoyl-ACPs = NADPH + H+ + 3-Oxostearoyl-[acp]
- ModelSEED rxn37961 (3-oxo-stearoyl-[acyl-carrier protein] reductase; RXN-9633.m): NADP + R-3-hydroxystearoyl-ACPs = NADPH + H+ + 3-Oxostearoyl-[acp]
- ModelSEED rxn37964 (3-oxo-stearoyl-[acyl-carrier protein] reductase; RXN-9633.n): NADP + R-3-hydroxystearoyl-ACPs = NADPH + H+ + 3-Oxostearoyl-[acp]
